ANXA2-MMP2-WFDC2 complex
Homo sapiens, CORUM

HE4-ANXA2-MMP2 form a protein complex and ANXA2 plays the role of "bridge". They performed together to promote cell migration.(PMID:31210752)

Synonyms: ANXA2-HE4-MMP2 complex
Functions: cell migration
Cell line: CaoV3, ES-2, OVCAR-3, Ishikawa, A549, HGC-27, SW480, HepG2, HeLa, HT29 and HEK293 cell lines
Purification: coimmunoprecipitation
Reference: PMID 31210752

Subunits (3):
- ANXA2 (annexin A2): Annexin A2
- MMP2 (matrix metallopeptidase 2): 72 kDa type IV collagenase
- WFDC2 (WAP four-disulfide core domain 2): WAP four-disulfide core domain protein 2
